FKBPL: pathway-derived functional interactions
Reactome functional interaction network. Organism: Homo sapiens.

FKBPL is functionally linked, without direction, to [same complex, shared input] CDKN1A, GTSE1, HSP90AA1, HSP90AB1.